# L-rhamnose ketol-isomerase
KEGG reaction R02437

Equation:
L-Rhamnose <=> L-Rhamnulose

Compounds:
* L-Rhamnose (C00507, C6H12O5)
* L-Rhamnulose (C00861, C6H12O5)

Substrate-product pairs:
* L-Rhamnose / L-Rhamnulose (RC00434)

Pathways:
* Fructose and mannose metabolism (map00051)
* Metabolic pathways (map01100)
* Microbial metabolism in diverse environments (map01120)

Enzymes:
* L-rhamnose isomerase (EC 5.3.1.14)

Orthologs:
* L-rhamnose isomerase (rhaA, K01813): E. coli rhaA
* L-rhamnose isomerase / sugar isomerase (rhaA, K01820)

Cross-references:
* RHEA: 23163
